Ortholog: Ras and Rab interactor 2/3
KEGG ortholog K23687
Symbol: RIN2_3

[Diseases]
* Macrocephaly, alopecia, cutis laxa, and scoliosis (H00906)

[Functional classification]
* KEGG Orthology (KO) > Brite Hierarchies > Protein families: genetic information processing > Membrane trafficking
* Membrane trafficking > Endocytosis > Rab GTPases and associated proteins > Rab associated proteins

[Genes in model organisms]
* Homo sapiens (human): RIN2, RIN3
* Mus musculus (house mouse): Rin3, Rin2
* Drosophila melanogaster (fruit fly): spri
* Caenorhabditis elegans (nematode): rin-1
* Rattus norvegicus (rat): Rin2, Rin3
* Danio rerio (zebrafish): rin2a, rinl, rin2b, rin3

[Cross-references]
* GO: 0005085

[References]
* Saito K et al. A novel binding protein composed of homophilic tetramer exhibits unique properties for the small GTPase Rab5. J Biol Chem 277:3412-8 (2002) doi:10.1074/jbc.M106276200
